VMO1 (Homo sapiens): relations recorded in Comparative Toxicogenomics Database

VMO1 is affected by 17beta-estradiol [PMID 31614463]; 8-Br-cAMP [PMID 20147733]; Arsenic Trioxide [PMID 26705709]; Glyphosate [PMID 35377194]; Licochalcone B [PMID 33647349]; Resveratrol [PMID 23557933]; benzene [PMID 19162166]; benzo[a]pyrene [PMID 27901495]; medroxyprogesterone acetate [PMID 20843944]; perfluorooctane-1-sulfonic acid [PMID 27153767]; silicon dioxide [PMID 25895662]; valproic acid [PMID 29154799]; versicolorin A [PMID 32106047].